UBC: pathway-derived functional interactions
Reactome functional interaction network. Organism: Homo sapiens.

- UBC acts on [catalysis, inhibition, same complex, shared input] RBCK1, RBX1, RIPK1.
- UBC acts on [catalysis, shared input] UBA7.
- UBC acts on [catalysis] VPS33B.
- UBC acts on and is acted on by [activation, catalysis, same complex, shared input] NEDD4L, PCNA, POLD1, POLD2, POLD3, POLD4, RFC1, RFC2, RFC3, RFC4, RFC5, RPA1, RPA2, RPA3.
- UBC acts on and is acted on by [catalysis, same complex, shared input] BCL10, BTRC, CCNF, CUL1, DERL1, DTX3L, FBXL12, FBXL13, FBXL14, FBXL15, FBXL16, FBXL18, FBXL19, FBXL20, FBXL21P, FBXL22, FBXL3, FBXL4, FBXL5, FBXL7, FBXL8, FBXO10, FBXO11, FBXO15, FBXO17, FBXO2, FBXO21, FBXO22, FBXO27, FBXO30, FBXO31, FBXO32, FBXO4, FBXO40, FBXO41, FBXO44, FBXO6, FBXO7, FBXO9, FBXW10, FBXW11, FBXW12, FBXW2, FBXW4, FBXW5, FBXW7, FBXW8, FBXW9, HECTD2, HERC5, HERC6, HLA-A, HLTF, HUWE1, LMO7, LONRF1, MIB2, MYLIP, PRKDC, RAD18, RBBP6, RLIM, RNF114, RNF115, RNF144A, RNF144B, RNF152, RNF181, RNF19A, RNF19B, RNF213, RNF217, RPS27A, RRAGA, SELENOS, SHPRH, SIAH1, SIAH2, SKP1, SKP2, SMURF2, SPSB1, TMEM129, TRIM21, TRIM36, TRIM69, TRIP12, UBA1, UBA52, UBA6, UBB, UBE2A, UBE2B, UBE2D1, UBE2D2, UBE2D3, UBE2E1, UBE2J2, UBE2L3, UBE2N, UBE2V2, UBR2, UNKL, VCP, WSB1, ZNRF1, ZNRF2.
- UBC acts on and is acted on by [catalysis, shared input] CD14, LY96, TICAM1, TICAM2, TLR3, TLR4.
- UBC acts on and is inhibited (-) by [catalysis, inhibition, same complex, shared input] ISG15.
- UBC inhibits (-) [inhibition] IFNA1, IFNA10, IFNA14, IFNA16, IFNA17, IFNA2, IFNA21, IFNA4, IFNA5, IFNA6, IFNA7, IFNA8, IFNAR1, IFNAR2, IFNB1.
- UBC inhibits (-) and is acted on by [catalysis, inhibition, shared input] JAK1, TYK2.
- UBC is acted on by [activation, catalysis, same complex, shared input] MVB12A, MVB12B, TSG101, UBAP1, VPS28, VPS37A, VPS37B, VPS37C, VPS37D.
- UBC is acted on by [activation, catalysis] CHMP5, VPS4A, VPS4B, VTA1.
- UBC is acted on by [activation, same complex, shared input] CHMP2A, CHMP2B, CHMP3, CHMP4A, CHMP4B, CHMP4C, CHMP6, CHMP7.
- UBC is acted on by [activation] ELL, NR1H2, NR1H3, PDCD6IP, WNK1, WNK2, WNK3, WNK4.
- UBC is acted on by [catalysis, same complex, shared input] ANAPC1, ANAPC10, ANAPC11, ANAPC15, ANAPC16, ANAPC2, ANAPC4, ANAPC5, ANAPC7, APOBEC3G, AREG, ARHGEF7, AURKA, AURKB, AXIN1, BORA, BTC, BUB1B, BUB3, CBLL1, CCNB1, CCNE1, CCNE2, CCNH, CD4, CDC16, CDC20, CDC23, CDC26, CDC27, CDC42, CDH1, CDK1, CDK2, CDK7, CDKN1A, CDKN1B, CENPS, CENPX, CETN2, CFTR, CKS1B, COP1, CTNNB1, CUL4A, CUL4B, CUL5, DDB1, DDB2, DTX1, EGLN1, EGLN3, EHMT1, EHMT2, EPAS1, EPGN, EPN1, EPS15, ERBB2, ERBB3, ERBB4, ERCC2, ERCC3, ERCC6, ERCC8, EREG, ERLEC1, ERLIN1, ERLIN2, FAAP100, FAAP20, FAAP24, FANCA, FANCB, FANCC, FANCD2, FANCE, FANCF, FANCG, FANCI, FANCL, FANCM, FBXO5, FGF1, FGF10, FGF16, FGF17, FGF18, FGF19, FGF2, FGF20, FGF22, FGF23, FGF3, FGF4, FGF5, FGF6, FGF7, FGF8, FGF9, FGFR1, FGFR2, FGFR3, FGFR4, FRS2, FZR1, GRB2, GTF2H1, GTF2H2, GTF2H3, GTF2H4, GTF2H5, HBEGF, HGS, HIF1A, HIF3A, ITCH, KL, KLB, LIMD1, MAD2L1, MET, MNAT1, NEDD4, NEK2, NFKB1, NOTCH1, NRG1, NRG2, NUMB, OS9, PARD6A, PLK1, POLH, POLR2A, POLR2B, POLR2C, POLR2D, POLR2E, POLR2F, POLR2G, POLR2H, POLR2I, POLR2J, POLR2K, POLR2L, PRKN, PTPN11, PTTG1, RAD23B.
- UBC is acted on by [catalysis, same complex, shared input] RBL2, RIPK3, RNF185, RNF41, RNF5, SEL1L, SH3GL2, SH3KBP1, SKI, SKIL, SMAD2, SMAD3, SMAD4, SMAD7, SMURF1, SPRY1, SPRY2, SQSTM1, STAM, STAM2, STUB1, TGFA, TGFB1, TGFBR1, TGFBR2, TP53, UBE2C, UBE2S, UBE2T, UBE2V1, WWP1, XPC.
- UBC is acted on by [catalysis, same complex] USP5.
- UBC is acted on by [catalysis, shared input] ALPK1, ATM, AXIN2, BACH1, BRAP, BRCA1, CRY1, CRY2, CSF1, CSF1R, CSF3, CSF3R, DERL2, DTL, DTX4, DVL1, DVL2, DVL3, EPS15L1, FBXL17, FLT3, FLT3LG, FYN, FZD4, GLI1, GLI2, GLI3, H2AX, H3-4, H4C1, HCK, HECW1, HERC2, HGF, HIVEP3, HRAS, IL34, IRAK1, IRAK2, IRF3, JAK2, KAT5, KDM4A, KDM4B, KLHL12, KRAS, LGR4, LGR5, LGR6, LRP6, LYN, MAP3K14, MAP3K8, MDC1, MFN2, MRE11, NBN, NCOR1, NCOR2, NFKB2, NLRP4, NOTCH3, NRAS, NSD2, PER1, PER2, PIAS4, PTCH1, PTEN, RAD50, RB1, RELB, RNF111, RNF146, RNF168, RNF43, RNF7, RNF8, ROBO3, RSPO1, RSPO2, RSPO3, RSPO4, RUNX2, RUNX3, SESN1, SESN2, SHH, SOCS1, SOCS3, SPOP, SRC, STING1, SYK, SYVN1, TBK1, TIFA, TLE1, TLE2, TLE3, TLE4, TNIP2, TNKS, TNKS2, TOMM20, TRAF3, TRAF6, TRIM27, TRIM32, TRIM33, TRIM56, WNT3A, WWP2, XIAP, YES1, ZBP1, ZNRF3, ZSWIM8.
- UBC is acted on by [catalysis] ADAM10, ADRM1, AMFR, ARMC8, ENGASE, GID4, GID8, KBTBD7, LIG1, LIG3, MAEA, MAP3K7, MARCHF6, MIB1, MKLN1, MKRN1, MUL1, NEDD8, NGLY1, NHLRC1, OTUD7A, OTULIN, PSMA1, PSMA2, PSMA3, PSMA4, PSMA5, PSMA6, PSMA7, PSMB1, PSMB2, PSMB3, PSMB4, PSMB5, PSMB6, PSMB7, PSMC1, PSMC2, PSMC3, PSMC4, PSMC5, PSMC6, PSMD1, PSMD11, PSMD12, PSMD13, PSMD14, PSMD2, PSMD3, PSMD6, PSMD7, PSMD8, RAF1, RANBP9, RFFL, RMND5A, RMND5B, RNF103, RNF139, RNF34, RNF4, SEM1, SGK1, SGK2, SGK3, TAB1, TAB2, TAB3, TRIM13, TSC22D3, UBXN1, USP45, WDR26, XRCC1.
- UBC is acted on by [expression control] POU2F2.
- UBC is functionally linked, without direction, to [catalysis, inhibition, same complex, shared input] BIRC2, BIRC3, CBL, CCDC22, CDC37, COMMD1, CUL2, CYLD, EGF, EGFR, ELOB, ELOC, HSP90AA1, RNF31, SHARPIN, TNF, TNFRSF1A, TRADD, TRAF2, USP1, VHL, WDR48.
- UBC is functionally linked, without direction, to [catalysis, inhibition, shared input] BARD1, CHUK, CUL3, KEAP1, MDM2, MDM4, NFE2L2, RCHY1, SPATA2.
- UBC is functionally linked, without direction, to [catalysis, inhibition] CUL9.
- UBC is functionally linked, without direction, to [same complex, same reaction, shared input] STAT2.
- UBC is functionally linked, without direction, to [same complex, same reaction] HLA-B.
- UBC is functionally linked, without direction, to [same complex, shared input] AAK1, ACTR2, ACTR3, AMER1, AMPH, AP2A1, AP2A2, AP2B1, AP2M1, AP2S1, APC, AQR, ARHGEF18, ARL13B, ARPC1A, ARPC2, ARPC3, ARPC4, ARPC5, ARRB1, ARRB2, BIN1, CCND1, CDC25A, CDC34, CDC6, CDC73, CETN1, CFLAR, CGN, CHD1L, CLTA, CLTB, CLTC, CLTCL1, CSNK1A1, CTR9, CTTN, DCLRE1A, DLL1, DLL4, DNAJC6, DNM2, DYNC1H1, DYNC1I1, DYNC1I2, DYNC1LI1, DYNC1LI2, DYNLL1, DYNLL2, EME1, EPN2, ERBIN, ERCC1, ERCC4, ERCC5, F11R, FAN1, FCHO1, FCHO2, FNBP1, FNBP1L, GAK, GAPVD1, GSK3B, H2BC1, H2BC11, H2BC12, H2BC13, H2BC14, H2BC15, H2BC17, H2BC3, H2BC4, H2BC5, H2BC9, HDAC6, HIP1, HIP1R, HSF1, HSP90AB1, HSPA8, IFT88, ISY1, ITGB3BP, ITSN1, JAG1, JAG2, LAMP2, LEO1, MAD2L2, MLKL, MUS81, NECAP1, NFKBIA, NOTCH2, NPLOC4, OCRL, PACSIN2, PAF1, PARD3, PARK7, PARP1, PCLAF, PCNT, PEX1, PEX10, PEX12, PEX13, PEX14, PEX2, PEX26, PEX5, PEX6, PEX7, PIK3C2A, POLI, POLK, POLN, PPIA, PPIE, PRKCZ, PRPF19, RAB5A, RELA, REPS1, REV1, REV3L, RHOA, RNF20, RNF40, RTF1, SGIP1, SKIC8, SLX1A, SLX4, SNCA, SNF8, SNX9, SPRTN, SUMO1, SUMO2, SUMO3, SYNJ1, SYNJ2, TCEA1, TRIM25, TRIP10, UBE2E3, UBE2G1.
- UBC is functionally linked, without direction, to [same complex, shared input] UBE2G2, UBE2H, UBE2K, UBE2L6, UBE2Q2, UBE2R2, UBE2W, UBE2Z, UCHL5, UFD1, USP10, USP15, USP7, USP8, USP9X, UVSSA, VPS25, VPS36, WAC, WASL, XAB2, XPA, ZFAND6, ZNF830.
- UBC is functionally linked, without direction, to [same complex] REPS2, UBE2D4, UCHL1, UCHL3.
- UBC is functionally linked, without direction, to [same reaction] HSPA1B.
- UBC is functionally linked, without direction, to [shared input] ABRAXAS1, BABAM1, BABAM2, BIRC5, BRCC3, CDT1, DDX41, DYRK2, EIF4G1, EPM2A, GMNN, GYG1, GYG2, GYS1, GYS2, HNRNPD, HSPB1, IKBKE, IREB2, JMY, LDHA, LRIG1, MAPK6, NF1, NFKBIB, NFKBIE, NGF, NGFR, NLRC5, NOTCH4, ORC1, PABPC1, PAK2, PKM, PPP1R3C, PRICKLE1, REL, SCNN1A, SCNN1B, SCNN1D, SCNN1G, SPRED1, SUFU, TANK, TP53BP1, TP73, UBA3, UBE2M, UIMC1, VLDLR.
- UBC is inhibited by (-) [inhibition, shared input] IKBKB, IKBKG, UBXN7.
- UBC is inhibited by (-) [inhibition] BAP1, CCDC8, CDKN2A, CUL7, EP300, OBSL1, PTPRK, USP18.